RHEA:28254: (Z)-3-hexen-1-ol acetyltransferase

Enzyme classification: EC 2.3.1.195, (Z)-3-hexen-1-ol acetyltransferase
Equation: (3Z)-hex-3-en-1-ol + acetyl-CoA = (3Z)-hex-3-en-1-yl acetate + CoA
Participants:
- (3Z)-hex-3-en-1-ol [(Z)-hex-3-en-1-ol]: CHEBI:28857; formula C6H12O, charge 0; SMILES CC/C=C\CCO
- acetyl-CoA [acetyl-CoA(4−)]: CHEBI:57288; formula C23H34N7O17P3S, charge -4; SMILES CC(=O)SCCNC(=O)CCNC(=O)[C@H](O)C(C)(C)COP(=O)([O-])OP(=O)([O-])OC[C@H]1O[C@@H](n2cnc3c(N)ncnc32)[C@H](O)[C@@H]1OP(=O)([O-])[O-]
- (3Z)-hex-3-en-1-yl acetate: CHEBI:61316; formula C8H14O2, charge 0; SMILES CC/C=C\CCOC(C)=O
- CoA [coenzyme A(4−)]: CHEBI:57287; formula C21H32N7O16P3S, charge -4; SMILES CC(C)(COP(=O)([O-])OP(=O)([O-])OC[C@H]1O[C@@H](n2cnc3c(N)ncnc32)[C@H](O)[C@@H]1OP(=O)([O-])[O-])[C@@H](O)C(=O)NCCC(=O)NCCS
Reaction SMILES (left to right): CC/C=C\CCO.CC(=O)SCCNC(=O)CCNC(=O)[C@H](O)C(C)(C)COP(=O)([O-])OP(=O)([O-])OC[C@H]1O[C@@H](N2C=NC3=C2N=CN=C3N)[C@H](O)[C@@H]1OP(=O)([O-])[O-]>>CC/C=C\CCOC(C)=O.CC(C)(COP(=O)([O-])OP(=O)([O-])OC[C@H]1O[C@@H](N2C=NC3=C2N=CN=C3N)[C@H](O)[C@@H]1OP(=O)([O-])[O-])[C@@H](O)C(=O)NCCC(=O)NCCS
Status: approved, chemically balanced.
Gene Ontology function: GO:0102165 (Z)-3-hexen-1-ol acetyltransferase activity
Cross-references: MetaCyc RXN-11852; KEGG R09631
Specific form of: an aliphatic alcohol + acetyl-CoA = an acetyl ester + CoA (RHEA:17229)

Enzymes curated in Swiss-Prot (1 proteins, 1 organisms):
- Arabidopsis thaliana (Mouse-ear cress): CHAT, (Z)-3-hexen-1-ol acetyltransferase (Q9SRQ2; experimental; PMID:12226525, PMID:17163881)

Literature: PMID:17163881, PMID:12226525
